Modification of the construct containing the whole gene cluster for the transfer into the heterologous host
Reconstitution of the Myxothiazol Biosynthetic Gene Cluster by Red/ET Recombination and Heterologous Expression in Myxococcus xanthus . Olena Perlova, et al. Appl Environ Microbiol. 2006 Dec;72(12):7485-7494. PMC1694261, F3

Modification of the construct containing the whole gene cluster for the transfer into the heterologous host. , Start of the biosynthetic cluster with upstream region; ▨, overlapping region; ▪, end of the cluster and downstream region; P, PacI restriction site; Cm, chloramphenicol resistance selection marker; Km, kanamycin resistance selection marker derived from Tn903 and Tn5; Zeo, zeocin resistance selection marker; tet, tetracycline resistance selection marker, ori, p15A origin of replication; oriT, origin of transfer; TA′, fragment of the TA encoding gene from M. xanthus; trpE, homologous target from P. putida; Pm, P. putida toluate catabolic pathway promoter; xylS, regulator of the promoter.
